# CyclinD3/CDK11B
Type: complex
Organism: Homo sapiens
Identifier: SIGNOR-C543
Members: CDK11B, CCND3

Curated causal relations that act on it:
- CCND3 (G1/S-specific cyclin-D3) is a component of CyclinD3/CDK11B (complex).
  Evidence (PMID 12082095; in vitro): We found that AR was phosphorylated at Ser-308 by cyclin D3/CDK11p58 in vitro and in vivo, leading to the repressed activity of AR transcriptional activation unit 1 (TAU1).
- CDK11B (Cyclin-dependent kinase 11B) is a component of CyclinD3/CDK11B (complex).
  Evidence (PMID 12082095; in vitro): We found that AR was phosphorylated at Ser-308 by cyclin D3/CDK11p58 in vitro and in vivo, leading to the repressed activity of AR transcriptional activation unit 1 (TAU1).